(9Z)-tetradecenoate(out) + ATP(in) + CoA(in) + H(+)(out) = (9Z)-tetradecenoyl-CoA(in) + AMP(in) + diphosphate(in) + H(+)(in)
Rhea reaction RHEA:51836

Participants:
- (9Z)-tetradecenoate [myristoleate] (outside): CHEBI:32370; formula C14H25O2, charge -1; SMILES CCCC/C=C\CCCCCCCC(=O)[O-]
- ATP [ATP(4−)] (inside): CHEBI:30616; formula C10H12N5O13P3, charge -4; SMILES Nc1ncnc2c1ncn2[C@@H]1O[C@H](COP(=O)([O-])OP(=O)([O-])OP(=O)([O-])[O-])[C@@H](O)[C@H]1O
- CoA [coenzyme A(4−)] (inside): CHEBI:57287; formula C21H32N7O16P3S, charge -4; SMILES CC(C)(COP(=O)([O-])OP(=O)([O-])OC[C@H]1O[C@@H](n2cnc3c(N)ncnc32)[C@H](O)[C@@H]1OP(=O)([O-])[O-])[C@@H](O)C(=O)NCCC(=O)NCCS
- H(+) [hydron] (outside): CHEBI:15378; formula H, charge 1; SMILES [H+]
- (9Z)-tetradecenoyl-CoA [(9Z)-myristoleoyl-CoA(4−)] (inside): CHEBI:65060; formula C35H56N7O17P3S, charge -4; SMILES CCCC/C=C\CCCCCCCC(=O)SCCNC(=O)CCNC(=O)[C@H](O)C(C)(C)COP(=O)([O-])OP(=O)([O-])OC[C@H]1O[C@@H](n2cnc3c(N)ncnc32)[C@H](O)[C@@H]1OP(=O)([O-])[O-]
- AMP [adenosine 5'-monophosphate(2−)] (inside): CHEBI:456215; formula C10H12N5O7P, charge -2; SMILES Nc1ncnc2c1ncn2[C@@H]1O[C@H](COP(=O)([O-])[O-])[C@@H](O)[C@H]1O
- diphosphate [diphosphate(3−)] (inside): CHEBI:33019; formula HO7P2, charge -3; SMILES O=P([O-])([O-])OP(=O)([O-])O
- H(+) [hydron] (inside): CHEBI:15378; formula H, charge 1; SMILES [H+]
Reaction SMILES (left to right): CCCC/C=C\CCCCCCCC(=O)[O-].NC1=NC=NC2=C1N=CN2[C@@H]1O[C@H](COP(=O)([O-])OP(=O)([O-])OP(=O)([O-])[O-])[C@@H](O)[C@H]1O.CC(C)(COP(=O)([O-])OP(=O)([O-])OC[C@H]1O[C@@H](N2C=NC3=C2N=CN=C3N)[C@H](O)[C@@H]1OP(=O)([O-])[O-])[C@@H](O)C(=O)NCCC(=O)NCCS.[H+]>>CCCC/C=C\CCCCCCCC(=O)SCCNC(=O)CCNC(=O)[C@H](O)C(C)(C)COP(=O)([O-])OP(=O)([O-])OC[C@H]1O[C@@H](N2C=NC3=C2N=CN=C3N)[C@H](O)[C@@H]1OP(=O)([O-])[O-].NC1=NC=NC2=C1N=CN2[C@@H]1O[C@H](COP(=O)([O-])[O-])[C@@H](O)[C@H]1O.O=P([O-])([O-])OP(=O)([O-])O.[H+]
Status: approved, transport across a membrane, chemically balanced.
Specific form of: a fatty acid(out) + ATP(in) + CoA(in) + H(+)(out) = a fatty acyl-CoA(in) + AMP(in) + diphosphate(in) + H(+)(in) (RHEA:51580)
